# L-ascorbate peroxidase
KEGG ortholog K00434
EC: 1.11.1.11

Reactions catalysed:
  Ascorbate + Hydrogen peroxide <=> Dehydroascorbate + 2 H2O (R00644)
  2 Ascorbate + Hydrogen peroxide <=> 2 Monodehydroascorbate + 2 H2O (R09540)

Pathways:
  Ascorbate and aldarate metabolism (map00053)
  Glutathione metabolism (map00480)
  Metabolic pathways (map01100)

Functional classification:
  Enzymes > 1. Oxidoreductases > 1.11  Acting on a peroxide as acceptor > 1.11.1  Peroxidases > 1.11.1.11  L-ascorbate peroxidase

Genes in model organisms:
  Arabidopsis thaliana (thale cress): APX1, TAPX, APX2, SAPX, APX6, APX3, APX5
  Oryza sativa japonica (Japanese rice): APX8, APX1, APX3, APX7, APX2, APX4, APX6, APX5, 9269342

Cross-references:
  GO: 0016688

References:
  Wilkinson SR et al. Trypanosoma cruzi expresses a plant-like ascorbate-dependent hemoperoxidase localized to the endoplasmic reticulum. Proc Natl Acad Sci U S A 99:13453-8 (2002) PMID:12351682 [T.cruzi]
  Ishikawa T and Shigeoka S. Recent advances in ascorbate biosynthesis and the physiological significance of ascorbate peroxidase in photosynthesizing organisms. Biosci Biotechnol Biochem 72:1143-54 (2008) PMID:18460785 [A.thaliana]
  Macdonald IK et al. Interaction of ascorbate peroxidase with substrates: a mechanistic and structural analysis. Biochemistry 45:7808-17 (2006) PMID:16784232 [G.max]
